A biochemical reaction

[Equation]
Methylenediurea + H2O <=> N-(Carboxyaminomethyl)urea + Ammonia

[Compounds]
- H2O (C00001, H2O)
- Ammonia (C00014, NH3)
- Methylenediurea (C06381, C3H8N4O2)
- N-(Carboxyaminomethyl)urea (C06382, C3H7N3O3)

[Substrate-product pairs]
- Methylenediurea / N-(Carboxyaminomethyl)urea (RC01287)

Name of this reaction: methylenediurea aminohydrolase
KEGG reaction R05170

[Enzymes]
- 3.5.3.22 proclavaminate amidinohydrolase (EC 3.5.1.141)
- Transferred to (EC 3.5.3.21)

[Cross-references]
- RHEA: 22243
